Cotl1 (MGI:MGI:1919292)
Organism: Mus musculus
Type: Gene Ontology causal activity model

Annotated activities:
- Cotl1 has actin binding [direct assay: PMID 11785969]
- Cotl1 has protein binding [physical interaction: PMID 11785969]